EC 1.3.5.5: 15-cis-phytoene desaturase (BRENDA) (part 1 of 2)
Reaction: 15,9'-dicis-phytofluene + plastoquinone = 9,15,9'-tricis-zeta-carotene + plastoquinol
Class: Oxidoreductases > Acting on the CH-CH group of donors > With a quinone or related compound as acceptor
Synonyms: BoPDS, CitPDS1, CrtP, OsPDS, PDS, PDS1, PDS3, phytoene desaturase, plant-type phytoene desaturase
BRENDA pathways: carotenoid biosynthesis
MetaCyc pathways: neurosporene biosynthesis; trans-lycopene biosynthesis II (oxygenic phototrophs and green sulfur bacteria)
KEGG pathways: Biosynthesis of secondary metabolites; Carotenoid biosynthesis

Mayer, M.P.; Beyer, P.; Kleinig, H. Quinone compounds are able to replace molecular oxygen as terminal electron acceptor in phytoene desaturation in chromoplasts of Narcissus pseudonarcissus L. (1990), Eur. J. Biochem., 191, 359-363.
Organisms: Narcissus pseudonarcissus
Substrates and products: 15-cis-phytoene + 2,5-dibromo-3-methyl-6-isopropyl-1,4-benzoquinone -> 9,15,9'-tricis-zeta-carotene + 2,5-dibromo-3-methyl-6-isopropyl-1,4-benzoquinol; 15-cis-phytoene + 5-n-undecyl-6-hydroxy-4,7-dioxobenzothiazole + H2O -> 9,15,9'-tricis-zeta-carotene + 5-n-undecyl-4,6,7-trihydroxybenzothiazole; 15-cis-phytoene + duroquinone -> 9,15,9'-tricis-zeta-carotene + duroquinol
Cofactors: 5-n-undecyl-6-hydroxy-4,7-dioxobenzothiazole, 2,5-dibromo-3-methyl-6-isopropyl-l,4-benzoquinone, duroquinon are used as artificial electron acceptor
Inhibitors (-): norflurazone
KM: 0.039 mM for 5-n-undecyl-6-hydroxy-4,7-dioxobenzothiazole (pH 7.8, 27°C, chromoplast homogenate)
Source tissue: flower
pH optimum: 7.8 (assay at)
Temperature optimum: 27 °C (assay at)

Matthews, P.D.; Luo, R.; Wurtzel, E.T. Maize phytoene desaturase and zeta-carotene desaturase catalyse a poly-Z desaturation pathway: implications for genetic engineering of carotenoid content among cereal crops (2003), J. Exp. Bot., 54, 2215-2230.
Organisms: Zea mays
Protein: PDS1 (P49086) (inbred line B73)
Function: metabolism (maize phytoene desaturase and zeta-carotene desaturase catalyse a poly-Z desaturation pathway to the predominate geometric isomer 7,9,7',9'-tetra-Z-lycopene (poly-Z-lycopene or prolycopene), and not the all-trans substrate required by the downstream lycopene cyclase enzymes)
Names used: PDS

Breitenbach, J.; Sandmann, G. zeta-Carotene cis isomers as products and substrates in the plant poly-cis carotenoid biosynthetic pathway to lycopene (2005), Planta, 220, 785-793.
Organisms: Capsicum annuum
Protein: L. cv. Yolo Wonder
Natural substrates and products: 15,9'-dicis-phytofluene + plastoquinone -> 9,15,9'-tricis-zeta-carotene + plastoquinol; 15-cis-phytoene + 2 plastoquinone -> 9,15,9'-tricis-zeta-carotene + 2 plastoquinol (overall reaction); 15-cis-phytoene + plastoquinone -> 15,9'-dicis-phytofluene + plastoquinol
Substrates and products: 15-cis-phytoene + 2 plastoquinone -> 9,15,9'-tricis-zeta-carotene + 2 plastoquinol (overall reaction. The conversion rate with all-trans-phytoene is 10% of the value with the 15-cis isomer)
Source tissue: leaf
Temperature optimum: 28 °C (assay at)
Cloning: expression in Escherichia coli
Names used: PDS

Steinbrenner, J.; Sandmann, G. Transformation of the green alga Haematococcus pluvialis with a phytoene desaturase for accelerated astaxanthin biosynthesis (2006), Appl. Environ. Microbiol., 72, 7477-7484.
Organisms: Haematococcus lacustris
Protein: Flotow NIES-144
Natural substrates and products: 15-cis-phytoene + acceptor -> 9,15,9'-tricis-zeta-carotene + reduced acceptor (phytoene desaturase is an early enzyme of the carotenoid biosynthetic pathway)
Substrates and products: 15-cis-phytoene + acceptor -> 9,15,9'-tricis-zeta-carotene + reduced acceptor
Variants: L504R (the modified phytoene desaturase is still active in conversion of phytoene to zeta-carotene and exhibits 43fold-higher resistance to the bleaching herbicide norflurazon. The norflurazon-resistant phytoene desaturase gene is used for successful nuclear transformation and genetic engineering of the carotenoid biosynthesis pathway for accelerated astaxanthin biosynthesis)
Cloning: expression in Escherichia coli
Application: synthesis (the norflurazon-resistant phytoene desaturase gene is used for successful nuclear transformation and genetic engineering of the carotenoid biosynthesis pathway for accelerated astaxanthin biosynthesis (astaxanthin as a food supplement for humans))

Kita, M.; Komatsu, A.; Omura, M.; Yano, M.; Ikoma, Y.; Moriguchi, T. Cloning and expression of CitPDS1, a gene encoding phytoene desaturase in citrus (2001), Biosci. Biotechnol. Biochem., 65, 1424-1428.
Organisms: Citrus unshiu
Protein: CitPDS1 (Q7GCA8) (Marc.)
Expression: up-regulated (the CitPDS1 transcript in the juice sacs/segment epidermis (edible part) is at a low level in the young fruit, and it increases toward maturation. In the peel the level of the CitPDS1 transcript remains constant after an increase in July)
Source tissue: exocarp; fruit
Names used: CitPDS1

Qin, G.; Gu, H.; Ma, L.; Peng, Y.; Deng, X.W.; Chen, Z.; Qu, L.J. Disruption of phytoene desaturase gene results in albino and dwarf phenotypes in Arabidopsis by impairing chlorophyll, carotenoid, and gibberellin biosynthesis (2007), Cell Res., 17, 471-482.
Organisms: Arabidopsis thaliana
Protein: PDS (Q07356) (Columbia ecotype)
Substrates and products: 15-cis-phytoene + acceptor -> 9,15,9'-tricis-zeta-carotene + reduced acceptor (phytoene desaturase is an enzyme of the carotenoid biosynthetic pathway)
Function: malfunction (both the albino and dwarf phenotypes of the pds3 mutant result from functional disruption of the PDS3 gene. Chloroplast development is arrested at the proplastid stage in the pds3 mutant. Further analysis shows that a high level of phytoene is accumulated in the pds3 mutant. Disrupting PDS3 gene results in gene expression changes involved in at least 20 metabolic pathways, including the inhibition of many genes in carotenoid, chlorophyll, and GA biosynthesis pathways. The accumulated phytoene in the pds3 mutant might play an important role in certain negative feedbacks to affect gene expression of diverse cellular pathways)
Names used: PDS3

Nievelstein, V.; Vandekerchove, J.; Tadros, M.H.; Lintig, J.V.; Nitschke, W.; Beyer, P. Carotene desaturation is linked to a respiratory redox pathway in Narcissus pseudonarcissus chromoplast membranes. Involvement of a 23-kDa oxygen-evolving-complex-like protein (1995), Eur. J. Biochem., 233, 864-872.
Organisms: Narcissus pseudonarcissus
Cofactors: quinone (since phytoene desaturation responds to the redox state of quinones, which is adjusted by the respiratory redox pathway, the two reactions must be regarded as being mechanistically linked. Using redox titrations, it is shown that the optimal activity lies in the range of the midpoint potential of the plastoquinone/plastohydroquinone redox couple)
Inhibitors (-): ferricyanide
Localisation: chromoplast membrane

Sandmann, G.; Mitchell, G. In vitro inhibition studies of phytoene desaturase by bleaching ketomorpholine derivatives (2001), J. Agric. Food Chem., 49, 138-141.
Organisms: Synechococcus sp.
Protein: recombinantly expressed in Escherichia coli
Inhibitors (-): (2R,5S)-5-methyl-2-(3-trifluoromethylbenzyl)-3-oxomorpholine (less active inhibitor compared to (2R,5S)-5-methyl-2-(3-trifluoromethylbenzyl)-3-ketomorpholine; very low inhibition)
Cloning: expression in Escherichia coli

Breitenbach, J.; Zhu, C.; Sandmann, G. Bleaching herbicide norflurazon inhibits phytoene desaturase by competition with the cofactors (2001), J. Agric. Food Chem., 49, 5270-5272.
Organisms: Gentiana lutea, Synechococcus sp.
Natural substrates and products: 15-cis-phytoene + 2 plastoquinone -> 9,15,9'-tricis-zeta-carotene + 2 plastoquinol [Synechococcus sp., Gentiana lutea]
Substrates and products: 15-cis-phytoene + 2 decyl-plastoquinone -> 9,15,9'-tricis-zeta-carotene + 2 decyl-plastoquinol (this quinone derivative is used in the study because the natural C45-plastoquinone is not available commercially) [Synechococcus sp.]; 15-cis-phytoene + 2 decyl-plastoquinone -> 9,15,9'-tricis-zeta-carotene + 2 decyl-plastoquinol (this quinone derivative is used in the study because the natural C45-plastoquinone is not available commercially. Decyl-plastoquinone is very effective as a cofactor of desaturation. The simultanous presence of NADP+ has no influence on the activity) [Gentiana lutea]; 15-cis-phytoene + 2 decyl-ubiquinone -> 9,15,9'-tricis-zeta-carotene + 2 decyl-plastoquinol (this quinone derivative is used in the study because the natural C45-ubiquinone is not available commercially) [Synechococcus sp.]; 15-cis-phytoene + 2 decylubiquinone -> 9,15,9'-tricis-zeta-carotene + 2 decyl-plastoquinol (this quinone derivative is used in the study because the natural C45-ubiquinone is not available commercially) [Gentiana lutea]; no activity with NADP+ [Gentiana lutea]; the enzyme also shows activity with NADP+ as cosubstrate, the affinity for NADP+ is lower than for decylplastoquinone or decylubioquinone [Synechococcus sp.]
Cofactors: decyl-plastoquinone (this quinone derivative is used in the study because the natural C45-plastoquinone is not available commercially) [Gentiana lutea]; the enzyme also shows activity with NADP+ as cosubstrate, the affinity for NADP+ is lower than for decylplastoquinone or decylubioquinone [Synechococcus sp.]; plastoquinone (decyl-plastoquinone or decyl-ubiquinone is used in the study because the natural C45-plastoquinone is not available commercially. The affinity of the enzyme for plastoquinone is higher than for NADP+) [Synechococcus sp.]; Ubiquinone-10 (this quinone derivative is used in the study because the natural C45-plastoquinone is not available commercially) [Gentiana lutea]
Inhibitors (-): norflurazon (0.0001 mM, Vmax values are very little influenced by norflurazon, which reveals a competition between NADP+ or plastoquinone and norflurazon for the cofactor binding site of phytoene desaturase) [Synechococcus sp.]
pH optimum: 7.2 (assay at) [Synechococcus sp., Gentiana lutea]
Temperature optimum: 28 °C (assay at) [Synechococcus sp., Gentiana lutea]
Cloning: expression in Escherichia coli [Synechococcus sp., Gentiana lutea]

Ohki, S.; Miller-Sulger, R.; Wakabayashi, K.; Pfleiderer, W.; Böger, P. Phytoene desaturase inhibition by O-(2-phenoxy)ethyl-N-aralkylcarbamates (2003), J. Agric. Food Chem., 51, 3049-3055.
Organisms: Synechococcus elongatus PCC 7942 = FACHB-805
Protein: obtained from Escherichia coli transformant
Substrates and products: 15-cis-phytoene + acceptor -> 9,15,9'-tricis-zeta-carotene + reduced acceptor
Inhibitors (-): diflufenican; difunon; fluridone; flurochloridone; flurtamone; with respect to a structure-activity relationship the oxygen atom of the phenoxy group and a carbamate structure in O-(1-ethyl-2-phenoxy)ethyl-N-aralkylcarbamates studied are found to be essential for strong PDS inhibitors. phytoene desaturase inhibitor; norflurazon; O-[1-ethyl-2-(3-trifluoromethylphenoxy)]ethyl-N-(2-chlorobenzyl)carbamate; O-[1-ethyl-2-(3-trifluoromethylphenoxy)]ethyl-N-(2-phenylethyl)carbamate; O-[1-methyl-2-(3-trifluoromethylphenoxy)]ethyl-N-benzylcarbamate
pH optimum: 8 (assay at)
Temperature optimum: 28 °C (assay at)
Names used: PDS

Zhu, Y.H.; Jiang, J.G.; Yan, Y.; Chen, X.W. Isolation and characterization of phytoene desaturase cDNA involved in the beta-carotene biosynthetic pathway in Dunaliella salina (2005), J. Agric. Food Chem., 53, 5593-5597.
Organisms: Dunaliella salina
Protein: pds (Q3ZDQ0)

Cong, L.; Wang, C.; Li, Z.; Chen, L.; Yang, G.; Wang, Y.; He, G. cDNA cloning and expression analysis of wheat (Triticum aestivum L.) phytoene and zeta-carotene desaturase genes (2010), Mol. Biol. Rep., 37, 3351-3361.
Organisms: Triticum aestivum
Protein: PDS (B8YDB8) (cv. Chinese Spring)
Cofactors: FAD (the deduced amino acid sequence of wheat phytoene desaturase reveals a typical pyridine dinucleotide binding motif generally associated with the binding of FAD)
Localisation: chloroplast; chromoplast
Source tissue: flower (petals, high transcript level); inflorescence; leaf (high transcript level); PDS transcripts are nearly absent in the roots and seeds; stem
Subunits: x * 643300, calculated from sequence
Molecular weight: 643300 Da (x * 643300, calculated from sequence)
Names used: PDS

Bennoun, P. The present model for chlororespiration (2002), Photosynth. Res., 73, 273-277.
Organisms: Embryophyta, Rhodophyta
Reaction and mechanism: 15,9'-dicis-phytofluene + plastoquinone = 9,15,9'-tricis-zeta-carotene + plastoquinol ((1b)) [Embryophyta]; 15-cis-phytoene + 2 plastoquinone = 9,15,9'-tricis-zeta-carotene + 2 plastoquinol (overall reaction) [Embryophyta]; 15-cis-phytoene + plastoquinone = 15,9'-dicis-phytofluene + plastoquinol ((1a)) [Embryophyta]
Natural substrates and products: 15-cis-phytoene + 2 plastoquinone -> 9,15,9'-tricis-zeta-carotene + 2 plastoquinol (the biosynthetic pathway of carotenoid synthesis involves several steps of desaturation requiring free energy, for instance the transition from phytoene to phytofluene achieved by phytoene desaturase. This reaction is associated with a reduction of plastoquinone. The oxidation of the plastoquinol is then achieved by a plastoquinol:oxygen oxidoreductase. Might additionally mediate the reduction of plastoquinone by internal reductants) [Embryophyta]; 15-cis-phytoene + plastoquinone -> 9,15,9'-tricis-zeta-carotene + 2 plastoquinol (the biosynthetic pathway of carotenoid synthesis involves several steps of desaturation requiring free energy, for instance the transition from phytoene to phytofluene achieved by phytoene desaturase. This reaction is associated with a reduction of plastoquinone. The oxidation of the plastoquinol is then achieved by a plastoquinol:oxygen oxidoreductase. Might additionally mediate the reduction of plastoquinone by internal reductants) [Rhodophyta]
Substrates and products: 15-cis-phytoene + 2 plastoquinone -> 9,15,9'-tricis-zeta-carotene + 2 plastoquinol [Embryophyta, Rhodophyta]
Cofactors: plastoquinone [Embryophyta]
Function: physiological function (the enzyme is involved in carotenoid biosynthesis) [Embryophyta, Rhodophyta]

Lopez, A.B.; Yang, Y.; Thannhauser, T.W.; Li, L. Phytoene desaturase is present in a large protein complex in the plastid membrane (2008), Physiol. Plant., 133, 190-198.
Organisms: Brassica oleracea
Protein: PDS (B2X8P6) (var. botrytis, white cultivar Stovepipe)
Natural substrates and products: 15-cis-phytoene + acceptor -> 9,15,9'-tricis-zeta-carotene + reduced acceptor (phytoene desaturase is an early enzyme of the carotenoid biosynthetic pathway)
Substrates and products: 15-cis-phytoene + acceptor -> 9,15,9'-tricis-zeta-carotene + reduced acceptor
Localisation: chloroplast (the plastid membrane enzyme form is present in a large protein complex of approximately 350000 Da, the enzyme from stroma is in an approximately 660000 Da complex); chromoplast (BoPDS is present at similar levels in chromoplasts and leucoplasts); leucoplast (BoPDS is present at similar levels in chromoplasts and leucoplasts)
Source tissue: flower (BoPDS has the highest level of expression in flowers with an approximate 4.5fold increase of BoPDS transcript level compared with leaf tissue); leaf (BoPDS has the highest level of expression in flowers with an approximate 4.5fold increase of BoPDS transcript level compared with leaf tissue); root (siliques and roots show the lowest levels of expression); seed; silique (siliques and roots show the lowest levels of expression)
Post-translational modification: the enzyme form from stroma appears to be slightly larger in size than the membrane version, which may be because of different posttranslational modifications of BoPDS in these two locations
Subunits: x * 55000, SDS-PAGE, the plastid membrane enzyme form is present in a large protein complex of approximately 350000 Da, the stroma version is in an approximately 660000 Da complex
Molecular weight: 55000 Da (x * 55000, SDS-PAGE, the plastid membrane enzyme form is present in a large protein complex of approximately 350000 Da, the stroma version is in an approximately 660000 Da complex); 350000 Da (the plastid membrane enzyme form is present in a large protein complex of approximately 350000 Da, the stroma version is in an approximately 660000 Da complex); 660000 Da (the plastid membrane enzyme form is present in a large protein complex of approximately 350000 Da, the stroma version is in an approximately 660000 Da complex)
Cloning: heterologous expression in a strain of Escherichia coli containing a carotenoid-producing plasmid
Names used: BoPDS

Arias, R.S.; Dayan, F.E., Michel, A.; Howell, J.; Scheffler, B.E. Characterization of a higher plant herbicide-resistant phytoene desaturase and its use as a selectable marker (2006), Plant Biotechnol. J., 4, 263-273.
Organisms: Hydrilla verticillata
Protein: L. f. Royle
Inhibitors (-): fluridone (arginine304 present in the wild-type Hydrilla verticillata phytoene desaturase is substituted with all 19 other natural amino acids. In vitro the threonine (Thr), cysteine (Cys), alanine (Ala) and glutamine (Gln) mutations impart the highest resistance to fluridone. The three natural mutations [Cys, serine (Ser), histidine (His)] and the wild-type phytoene desaturase protein are tested in vitro against seven inhibitors of phytoene desaturase representing several classes of herbicides. These mutations confer cross-resistance to norflurazon and overall negative cross-resistance to beflubutamid, picolinafen and diflufenican. The Thr304 Hydrilla pds mutant is an excellent marker for the selection of transgenic plants. Seedlings harbouring Thr304 pds have a maximum resistance to sensitivity (R/S) ratio of 57 and 14 times higher than that of the wild-type for treatments with norflurazon and fluridone, respectively. These plants exhibit normal growth and development, even after long-term exposure to herbicide. As Thr304 pds is of plant origin, it could become more acceptable than other selectable markers for use in genetically modified food); norflurazon (arginine304 present in the wild-type Hydrilla verticillata phytoene desaturase is substituted with all 19 other natural amino acids. In vitro the threonine (Thr), cysteine (Cys), alanine (Ala) and glutamine (Gln) mutations impart the highest resistance to fluridone. The three natural mutations [Cys, serine (Ser), histidine (His)] and the wild-type phytoene desaturase protein are tested in vitro against seven inhibitors of phytoene desaturase representing several classes of herbicides. These mutations confer cross-resistance to norflurazon and overall negative cross-resistance to beflubutamid, picolinafen and diflufenican. The Thr304 Hydrilla pds mutant is an excellent marker for the selection of transgenic plants. Seedlings harbouring Thr304 pds have a maximum resistance to sensitivity (R/S) ratio of 57 and 14 times higher than that of the wild-type for treatments with norflurazon and fluridone, respectively. These plants exhibit normal growth and development, even after long-term exposure to herbicide. As Thr304 pds is of plant origin, it could become more acceptable than other selectable markers for use in genetically modified food)
Variants: R304X (substitution of arginine304 present in the wild-type Hydrilla verticillata phytoene desaturase with all 19 other natural amino acids. In vitro the threonine (Thr), cysteine (Cys), alanine (Ala) and glutamine (Gln) mutations impart the highest resistance to fluridone. The three natural mutations [Cys, serine (Ser), histidine (His)] and the wild-type phytoene desaturase protein are tested in vitro against seven inhibitors of phytoene desaturase representing several classes of herbicides. These mutations confer cross-resistance to norflurazon and overall negative cross-resistance to beflubutamid, picolinafen and diflufenican. The Thr304 Hydrilla pds mutant is an excellent marker for the selection of transgenic plants. Seedlings harbouring Thr304 pds have a maximum resistance to sensitivity (R/S) ratio of 57 and 14 times higher than that of the wild-type for treatments with norflurazon and fluridone, respectively. These plants exhibit normal growth and development, even after long-term exposure to herbicide. As Thr304 pds is of plant origin, it could become more acceptable than other selectable markers for use in genetically modified food)
Cloning: expression in Escherichia coli
Application: agriculture (the Thr304 Hydrilla pds mutant is an excellent marker for the selection of transgenic plants. Seedlings harbouring Thr304 pds have a maximum resistance to sensitivity (R/S) ratio of 57 and 14 times higher than that of the wild-type for treatments with norflurazon and fluridone, respectively. These plants exhibit normal growth and development, even after long-term exposure to herbicide. As Thr304 pds is of plant origin, it could become more acceptable than other selectable markers for use in genetically modified food)

Norris, S.R.; Barrette, T.R.; DellaPenna, D. Genetic dissection of carotenoid synthesis in arabidopsis defines plastoquinone as an essential component of phytoene desaturation (1995), Plant Cell, 7, 2139-2149.
Organisms: Arabidopsis thaliana
Cofactors: plastoquinone (plastoquinone is an essential component of phytoene desaturation)
Inhibitors (-): norflorazon

Al-Babili, S.; von Lintig, J.; Haubruck, H.; Beyer, P. A novel, soluble form of phytoene desaturase from Narcissus pseudonarcissus chromoplasts is Hsp70-complexed and competent for flavinylation, membrane association and enzymatic activation (1996), Plant J., 9, 601-612.
Organisms: Narcissus pseudonarcissus
Cofactors: the soluble form of the enzyme is able to associate on to/into protein-free liposomal membranes made from chromoplast lipids, thereby gaining activity by binding added FAD. Once bound to membranes, activated phytoene desaturase works independently of any added FAD, employing membrane-bound electron acceptors. FAD exerts no positive effect on the membrane-association process, its role is confined to enzymatic activation
Expression: although carotenoid accumulation is strongly induced during flower development, only very low concentrations of phytoene desaturase transcripts are detectable, while the corresponding protein accumulates in low, but measurable amounts, appearing in soluble and membrane-bound states
Localisation: chromoplast (the soluble form is enzymatically inactive and a constituent of a larger Hsp 70-containing protein complex in the stroma, whereas the membrane-bound form is functional)
Source tissue: flower; petal
Cloning: expressed in insect cells using the baculovirus system

Li, Z.H.; Matthews, P.D.; Burr, B.; Wurtzel, E.T. Cloning and characterization of a maize cDNA encoding phytoene desaturase, an enzyme of the carotenoid biosynthetic pathway (1996), Plant Mol. Biol., 30, 269-279.
Organisms: Zea mays
Protein: PDS1 (P49086)
Natural substrates and products: 15-cis-phytoene + acceptor -> 9,15,9'-tricis-zeta-carotene + reduced acceptor (phytoene desaturase is an enzyme of the carotenoid biosynthetic pathway)
Substrates and products: 15-cis-phytoene + acceptor -> 9,15,9'-tricis-zeta-carotene + reduced acceptor
Function: physiological function (phytoene desaturase is an enzyme of the carotenoid biosynthetic pathway)
Expression: Pds is constitutively expressed. Endosperm carotenogenesis is not regulated by increasing the level of phytoene desaturase transcripts
Source tissue: endosperm
Cloning: expression in Escherichia coli

Wetzel, C.M.; Rodermel, S.R. Regulation of phytoene desaturase expression is independent of leaf pigment content in Arabidopsis thaliana (1998), Plant Mol. Biol., 37, 1045-1053.
Organisms: Arabidopsis thaliana
Protein: Columbia ecotype
Natural substrates and products: 15-cis-phytoene + 2 plastoquinone -> 9,15,9'-tricis-zeta-carotene + 2 plastoquinol (phytoene desaturase is an early enzyme of the carotenoid biosynthetic pathway)
Function: physiological function (phytoene desaturase is an early enzyme of the carotenoid biosynthetic pathway)
Expression: there is no significant induction of phytoene desaturase gene expression specific to white tissue, indicating that phytoene desaturase expression is independent of the pigment status of the cells

Grünewald, K.; Eckert, M.; Hirschberg, J.; Hagen, C. Phytoene desaturase is localized exclusively in the chloroplast and up-regulated at the mRNA level during accumulation of secondary carotenoids in Haematococcus pluvialis (Volvocales, chlorophyceae) (2000), Plant Physiol., 122, 1261-1268.
Organisms: Haematococcus lacustris
Protein: Flotow
Natural substrates and products: 15-cis-phytoene + acceptor -> 9,15,9'-tricis-zeta-carotene + reduced acceptor (phytoene desaturase is an early enzyme of the carotenoid biosynthetic pathway)
Function: physiological function (phytoene desaturase is an early enzyme of the carotenoid biosynthetic pathway)
Expression: up-regulated (regulation of phytoene desaturase occurs primarily at the mRNA level, most likely by transcriptional control. The enzyme is induced in response to stress conditions leading to biosynthesis of secondary carotenoids)
Localisation: chloroplast (phytoene desaturase is restricted to the chloroplast)

Alferez, F.; Pozo, L.; Rouseff, R.; Burns, J. Modification of carotenoid levels by abscission agents and expression of carotenoid biosynthetic genes in Valencia sweet orange (2013), J. Agric. Food Chem., 61, 3082-3089 .
Organisms: Citrus sinensis, Citrus sinensis L. Osbeck
Expression: up-regulated (presence of 5-chloro-3-methyl-4-nitro-1H-pyrazole activates phytoene desaturase (Pds) and zeta-carotene desaturase Zds gene expression from early to midmaturation stages of fruit) [Citrus sinensis]
Source tissue: flavedo (small increases in gene expression during maturation) [Citrus sinensis]
Application: agriculture (fruit treated with 5-chloro-3-methyl-4-nitro-1H-pyrazole appear more yellow and/or orange than ethephon or control fruit at any harvest date) [Citrus sinensis]
Names used: PDS [Citrus sinensis]

Fantini, E.; Falcone, G.; Frusciante, S.; Giliberto, L.; Giuliano, G. Dissection of tomato lycopene biosynthesis through virus-induced gene silencing (2013), Plant Physiol., 163, 986-998 .
Organisms: Solanum lycopersicum
Protein: PDS (P28554)
Function: physiological function (three functional units, comprising genes PSY1, PDS/ZISO, and ZDS/CrtISO, are responsible for the synthesis of 15-cis-phytoene, 9,9'-di-cis-zeta-carotene, and all-trans-lycopene, respectively. Silencing of desaturase PDS results in the induction of the isomerase in the same functional unit, ZISO. PDS-silenced fruits show a 55% reduction of total carotenoids, with phytoene and phytofluene being the most abundant compounds. All-trans-zeat-carotene is detectable in nonsilenced fruits)
Localisation: chloroplast
Source tissue: flower; leaf; root
Names used: PDS

Gemmecker, S.; Schaub, P.; Koschmieder, J.; Brausemann, A.; Drepper, F.; Rodriguez-Franco, M.; Ghisla, S.; Warscheid, B.; Einsle, O.; Beyer, P. Phytoene desaturase from Oryza sativa oligomeric assembly, membrane association and preliminary 3D-analysis (2015), PLoS ONE, 10, e0131717 .
Organisms: Oryza sativa Indica Group
Protein: PDS1 (A2XDA1)
Substrates and products: 15-cis-phytoene + 2 decyl-plastoquinone -> 9,15,9'-tricis-zeta-carotene + 2 decyl-plastoquinol; benzoquinone cosubstrates are strongly preferred over naphthoquinones
Cofactors: FAD (sole protein-bound redox-cofactor)
Inhibitors (-): norflurazon (arrests the reaction by stabilizing the intermediary FADred. An excess of the quinone acceptor relieves this blockage)
Localisation: membrane (associated to)
Subunits: octamer (8 * 56200, calculated, 8 * 56000, SDS-PAGE, recombinant protein with His-tag)
Molecular weight: 450000 Da (gel filtration)
Oxidation stability: reduced form of protein is stable for over 2 h in ambient oxygen atmosphere, rapid reoxidation can be achieved with excess decyl-plastoquinone
Crystal structure: low-resolution model, homotetrameric arrangement of the protein
Cloning: expression in Escherichia coli
Purification: recombinant protein. High-order oligomers formed in solution are the basis for an active preparation
Names used: PDS1

Sandmann, G.; Mautz, J.; Breitenbach, J. Control of light-dependent keto carotenoid biosynthesis in Nostoc 7120 by the transcription factor NtcA (2016), Z. Naturforsch. C, 71, 303-311 .
Organisms: Nostoc sp. PCC 7120 = FACHB-418
Protein: Q9R6X5
Function: physiological function (upon transfer to high light, the transcript levels of all investigated carotenogenic genes including those coding for phytoene synthase, phytoene desaturase and both ketolases are increased)
Expression: up-regulated (upon transfer to high light, the transcript levels of all investigated carotenogenic genes including those coding for phytoene synthase, phytoene desaturase and both ketolases are increased. Transcription changes proceed via binding of the transcription factor NtcA to the promoter regions of the carotenogenic genes. The binding is absolutely dependent on the presence of reductants and oxo-glutarate and inhibited by 3-(3, 4-dichlorophenyl)-1,1-dimethyl urea)
Names used: CrtP

Mazzucchi, L.; Xu, Y.; Harvey, P. Stereoisomers of colourless carotenoids from the marine microalga Dunaliella salina (2020), Molecules, 25, 1880 .
Organisms: Dunaliella salina, Dunaliella salina CCAP 19/41 (PLY DF15)
Protein: pds (Q3ZDQ0) [Dunaliella salina, Dunaliella salina CCAP 19/41 (PLY DF15)]
Natural substrates and products: 15,9'-dicis-phytofluene + plastoquinone -> 9,15,9'-tricis-zeta-carotene + plastoquinol [Dunaliella salina, Dunaliella salina CCAP 19/41 (PLY DF15)]; 15-cis-phytoene + plastoquinone -> 15,9'-dicis-phytofluene + plastoquinol [Dunaliella salina, Dunaliella salina CCAP 19/41 (PLY DF15)]; geranylgeranyl diphosphate is catalysed by phytoene synthase and phytoene desaturase to phytoene and phytofluene, respectively. The subsequent steps involve desaturation, isomerisation and cyclisation reactions to form alpha- and beta-carotene stereoisomers, via all-trans lycopene [Dunaliella salina, Dunaliella salina CCAP 19/41 (PLY DF15)]
Activators (+): light wavelengths affect the synthesis of carotenoids in Dunaliella salina. The red light increases the cellular content of all major carotenoids and total carotenoids. Concentrations of 15-cis-phytoene in cultures increase with light intensity under both red and blue light, being generally higher under red than blue light (more than double) [Dunaliella salina]
Inhibitors (-): chlorpropham [Dunaliella salina]; norflurazon [Dunaliella salina]
Function: malfunction (high light stress, red light stress, or use of a phytoene desaturase inhibitor or a mitotic disrupter herbicide lead to the accumulation of 15-cis phytoene but not all-trans phytoene. Bleaching herbicides such as norflurazon are known to boost phytoene accumulation in the cells of Dunaliella salina and other higher plants, by inhibiting PDS, which prevents the conversion of phytoene to phytofluene) [Dunaliella salina]; metabolism (determination of the phytoene isomers in Dunaliella salina by NMR spectrocopy and analysis of the carotenoid synthesis pathway of Dunaliella salina, overview) [Dunaliella salina]; physiological function (carotenoids comprise a diverse range of naturally occurring stereoisomers, which differ in their physico-chemical properties. Their biosynthesis begins with phytoene, which is a rarity among carotenoids because it is colourless. Geranylgeranyl diphosphate is catalysed by phytoene synthase and phytoene desaturase to phytoene and phytofluene, respectively. The subsequent steps involve desaturation, isomerisation and cyclisation reactions to form alpha- and beta-carotene stereoisomers, via all-trans lycopene. The marine microalga Dunaliella salina is the richest source of beta-carotene, but it can accumulate phytoene and phytofluene as well. Dunaliella salina, similar to tomato, produces predominantly 15-cis phytoene isomer (over 98%) and a trace amount of all-trans phytoene (below 2%). 9-cis phytoene is not detected in any of the extracts of Dunaliella salina biomass. 15-cis phytoene is the most abundant isomer in Dunaliella salina and that it is subject to a series of isomerisation and desaturation reactions to form all-trans and 9-cis beta-carotene) [Dunaliella salina]
Localisation: chloroplast [Dunaliella salina]
Application: synthesis (Dunalielle salina can be used as a cell factory for phytoene production) [Dunaliella salina]
Names used: PDS [Dunaliella salina]